Mfsd8 mouse PMID:35025759
Organism: Mus musculus
Type: Gene Ontology causal activity model

Activities:
1. activity of Mfsd8 [sequence similarity: PMID 35025759]
   is causally upstream of or within lysosome organization [sequence similarity: PMID 35025759]
2. activity of Mfsd8 [direct assay: PMID 35025759]
   is causally upstream of or within gene expression [direct assay: PMID 35025759]
3. activity of Mfsd8 [mutant phenotype: PMID 35025759]
   is causally upstream of or within determination of adult lifespan [mutant phenotype: PMID 35025759]
4. activity of Mfsd8 [direct assay: PMID 35025759]
   is causally upstream of or within multicellular organism growth [direct assay: PMID 35025759]
5. activity of Mfsd8 [direct assay: PMID 35025759]
   is causally upstream of or within motor behavior [direct assay: PMID 35025759]
6. activity of Mfsd8 [direct assay: PMID 35025759]
   is causally upstream of or within neuromuscular process [direct assay: PMID 35025759]
Other statements:
- Mfsd8
- determination of adult lifespan
- gene expression
- lysosome organization
- molecular_function
- motor behavior
- multicellular organism growth
- neuromuscular process

Gene products: Mfsd8